Pathway figure: Roles of F-box proteins in cancer.
Paper: Roles of F-box proteins in cancer. Zhiwei Wang, et al. Nat Rev Cancer. ;14(4):233-247. PMC4306233, Figure 2
Possible Homo sapiens genes, matched automatically to the figure's text: FBXO5, MYC, CTNNB1, DEPTOR, FBXW7, JUN, SKP2, CDC25A, MCL1

Caption: a | As indicated, for oncogenic F-box proteins, inhibitors that directly block SKP1–cullin 1–F-box protein (SCF) E3 complex formation or inhibit E3 interaction with substrates could be used as anticancer drugs. To this end, Compound #25 (also known as SZL-P1-41) has been characterized to impair the incorporation of S-phase kinase-associated protein 2 (SKP2) into a functional SCF complex, thereby terminating the oncogenic activity of SKP2. Similarly, ‘skpins’ and SKP2 E3 ligase inhibitors (SKP2E3LIs) were identified to specifically disrupt the interaction of SKP2 with p27, thereby leading to the accumulation of p27 and subsequent cell cycle arrest. b | For tumour-suppressive F-box proteins such as F-box/WD repeat-containing protein 7 (FBXW7), as genetic ablation or depletion of FBXW7 was frequently observed in cancer patients, a rational targeting of its downstream oncogenic pathway (or pathways) could be used as an efficient anticancer approach. c | For F-box proteins with context-dependent or undetermined roles in cancer, such as β-transducin repeat-containing protein 1 (β-TRCP1), disease-specific analysis would be necessary to further guide the design of personalized therapies. CDC25A, cell division cycle 25 homologue A; DEPTOR, DEP domain-containing mTOR-interacting protein; FBXO5, F-box only 5; FOXO1, forkhead box protein O1; IκB, inhibitor of nuclear factor-κB; MCL1, myeloid cell leukaemia 1; P, phosphorylation; PDCD4, programmed cell death protein 4.
